MNXR158575: HMR 2700

Reaction: (R)-carnitine (MNXM1105737) [side 1] + Heneicosanoylcarnitine (MNXM744580) [side 2] = (R)-carnitine (MNXM1105737) [side 2] + Heneicosanoylcarnitine (MNXM744580) [side 1]
Mass and charge balanced. Transport between compartments.
Compounds:
- (R)-carnitine (MNXM1105737; chebi:16347), C7H15NO3, charge 0, SMILES C[N+](C)(C)C[C@H](O)CC(=O)[O-]
- Heneicosanoylcarnitine (MNXM744580; biggM:M02051), C28H55NO4, charge 0, SMILES CCCCCCCCCCCCCCCCCCCCC(=O)OC(CC(=O)[O-])C[N+](C)(C)C

The same reaction in each source database:
- BiGG HMR_2700 (HMR 2700): L-Carnitine [mitochondrion] + Heneicosanoylcarnitine [cytosol] = L-Carnitine [cytosol] + Heneicosanoylcarnitine [mitochondrion]
